3-OH-2-oxindole-3-acetate (cpd26870) in ModelSEED biochemistry

formula C10H8NO4, charge -1, mass 207.0; SMILES O=C([O-])CC1(O)C(=O)Nc2ccccc21; InChIKey MHLHEINWUCSPTL-UHFFFAOYSA-M

Synonyms: (3-hydroxy-2-oxo-indol-3-yl)acetate; 2-(3-hydroxy-2-oxo-1H-indol-3-yl)acetate; 3-hydroxy-2-oxindole-3-acetate; 3-hydroxy-2-oxo-(indol-3-yl)acetate; 3-hydroxy-2-oxo-indole-3-acetate; DiOxIAA; dioxindole-3-acetate; dioxindole-3-acetic acid

MetaCyc DIOXINDOLE-3-ACETATE

Formed in:
- O2 + Indoleacetate => 3-OH-2-oxindole-3-acetate (rxn23879)
- 2-indolinone-3-acetate => 3-OH-2-oxindole-3-acetate (rxn25380)
- NADH + O2 + H+ + (2-hydroxy-1H-indol-3-yl)acetate => H2O + NAD + 3-OH-2-oxindole-3-acetate (rxn48004)
Consumed in:
- 2 H+ + 3-OH-2-oxindole-3-acetate <=> Acetate + Dioxindole (rxn23880)
- 3-OH-2-oxindole-3-acetate + Glucosylated-Glucose-Acceptors <=> Dioxindole-3-Acetyl-3-O-hexoses + Non-Glucosylated-Glucose-Acceptors (rxn25381)
- 3-OH-2-oxindole-3-acetate + Donor-H2 <=> Acetate + Dioxindole + Acceptor (rxn45764)
- 3-OH-2-oxindole-3-acetate + Glucosylated-Glucose-Acceptors <=> 3-(-O-beta-glucosyl)-dioxindole-3-acetate (rxn46577)
- O2 + 3-OH-2-oxindole-3-acetate + NADH-P-OR-NOP <=> Catechol + NAD-P-OR-NOP (rxn59467)